Ortholog: E3 ubiquitin-protein ligase UNKL
KEGG ortholog K23047
Symbol: UNKL
EC: 2.3.2.27

Functional classification
KEGG Orthology (KO) > Brite Hierarchies > Protein families: genetic information processing > Ubiquitin system
Enzymes > 2. Transferases > 2.3  Acyltransferases > 2.3.2  Aminoacyltransferases > 2.3.2.27  RING-type E3 ubiquitin transferase
Ubiquitin system > Ubiquitin ligases (E3) > Single Ring-finger type E3 > Other single Ring-finger type E3

Genes in model organisms
Homo sapiens (human): UNKL
Mus musculus (house mouse): Unkl
Rattus norvegicus (rat): Unkl
Danio rerio (zebrafish): unkl

References
Lores P et al. The SWI/SNF protein BAF60b is ubiquitinated through a signalling process involving Rac GTPase and the RING finger protein Unkempt. FEBS J 277:1453-64 (2010) PMID:20148946
